Naga, N-acetyl galactosaminidase, alpha (Rattus norvegicus)
===========================================================

Lipid-related gene in the LIPID MAPS Proteome Database (LMP013382). Gene ID 315165. UniProt Q66H12.

Alternate names: alpha-N-acetylgalactosaminidase; alpha-galactosidase B;
Map Location: 7q34
EC Number: 3.2.1.49
Catalytic Activity: Cleavage of non-reducing alpha-(1->3)-N- acetylgalactosamine residues from human blood group A and AB mucin glycoproteins, Forssman hapten and blood group A lacto series glycolipids.
Function: Removes terminal alpha-N-acetylgalactosamine residues from glycolipids and glycopeptides. Required for the breakdown of glycolipids (By similarity)
Similarity: Belongs to the glycosyl hydrolase 27 family
Subcellular Location: Lysosome .
Subunit: Homodimer
KEGG pathways: Glycosphingolipid biosynthesis - globo series; Lysosome
GO function: alpha-galactosidase activity (IBA); alpha-N-acetylgalactosaminidase activity (ISS)
GO process: carbohydrate catabolic process (ISS); glycolipid catabolic process (ISS); glycoside catabolic process (IBA); glycosylceramide catabolic process (IBA); oligosaccharide metabolic process (IBA)
GO component: cytoplasm (IBA); extracellular vesicular exosome (IEA); lysosome (IEA)
Domains: Aldolase-type TIM barrel; Glycoside hydrolase superfamily; Glycoside hydrolase, clan GH-D; Glycoside hydrolase, family 27; Glycosyl hydrolase, family 13, all-beta